Relations of Homo sapiens BST2 in Comparative Toxicogenomics Database, through Pathway Commons
Gene-to-gene relations here were derived automatically, often by joining two papers through a shared chemical. They need not mean that one gene acts on the other.

BST2 has its expression controlled by IFNA1 [PMID 20370541]; IFNA13 [PMID 20370541]; NOG [PMID 27188386]; TGFB1 [PMID 30165855].
BST2 has its state changed by AQP7 [PMID 11972053, 32406909]; AQP9 [PMID 11972053, 19341753, 32406909]; AS3MT [PMID 28537708, 32406909]; CTSL [PMID 23968587, 32406909]; GSTO1 [PMID 16930657, 32406909]; PNP [PMID 12928150, 19248796, 32406909]; SLCO1B1 [PMID 16479312, 32406909].
BST2 is affected by 17beta-estradiol [PMID 19484750, 19619570, 21185374, 30165855]; 2,3,7,8-tetrachlorodibenzodioxine [PMID 19619570, 20106945, 21215274, 21632981, 34747641]; 5-aza-2'-deoxycytidine [PMID 17145863]; 6alpha-methylprednisolone [PMID 19192274]; Arsenic Trioxide [PMID 15894607]; Lactic Acid [PMID 30851411]; Resveratrol [PMID 23840623, 25888808]; Selenium [PMID 19244175]; Silver [PMID 26014281]; Vitamin E [PMID 19244175]; all-trans-retinoic acid [PMID 15498508, 15894607, 20488242, 21934132, 22664269, 33167477]; arsenite(3-) [PMID 32406909]; azathioprine [PMID 19192274]; benzo[a]pyrene [PMID 27901495, 33278487]; bisphenol A [PMID 25181051, 30903817]; butan-1-ol [PMID 29432896]; cadmium atom [PMID 24067728, 24376830]; copper(II) sulfate [PMID 19549813]; cyclosporin A [PMID 22147139, 25562108, 27989131]; cytarabine [PMID 21198554]; dicrotophos [PMID 28302478]; dorsomorphin [PMID 27188386]; doxorubicin [PMID 29803840]; formaldehyde [PMID 28937961]; hydroquinone [PMID 31256213].
BST2 is affected by hydroquinone O-beta-D-glucopyranoside [PMID 17103032]; kojic acid [PMID 16595896]; lithium chloride [PMID 23527032]; mercury dibromide [PMID 26272509, 27188386]; methotrexate [PMID 19192274]; methylmercury chloride [PMID 23179753]; nickel atom [PMID 24768652]; nickel sulfate [PMID 18651567]; pentanal [PMID 26079696]; phenylmercury acetate [PMID 26272509, 27188386]; piroxicam [PMID 19192274]; prednisolone [PMID 19192274]; silver molecular entity [PMID 29703973]; sodium arsenite [PMID 22714537]; sodium aurothiomalate [PMID 19192274]; sunitinib [PMID 31533062]; tamibarotene [PMID 15498508]; tamoxifen [PMID 19155303]; temozolomide [PMID 31758290]; tert-butyl hydroperoxide [PMID 15336504]; tofacitinib [PMID 25487280]; valproic acid [PMID 23179753, 25192806, 25979313, 28001369, 29154799]; zidovudine [PMID 20370541].
BST2 is in a complex with G3BP1.